# TPP regulon

Organism: Carboxydothermus hydrogenoformans Z-2901
Source: RegPrecise 3
Regulator type: RNA regulatory element
Size: 8 genes in 3 operons
Method: comparative genomics reconstruction; positions are relative to the first gene's start codon

Regulated operons:
- thiE-thiC-thiM-thiL. Element: AAAAACCTCAGGGGT... at -105 (score 76). Genes: thiE (ThiE): Thiamin-phosphate pyrophosphorylase (EC 2.5.1.3); thiC (CHY_0747): Thiamin biosynthesis protein ThiC; thiM (CHY_0748): Hydroxyethylthiazole kinase (EC 2.7.1.50); thiL (CHY_0749): Thiamine-monophosphate kinase (EC 2.7.4.16).
- thiG-thiH-thiF. Element: ATATGGTTTAGGGGA... at -468 (score 63.8). Genes: thiG (CHY_1262): Thiazole biosynthesis protein ThiG; thiH (CHY_1263): 2-iminoacetate synthase (EC 1.3.99.n2); thiF (CHY_1264): Sulfur carrier protein adenylyltransferase ThiF.
- thiT. Element: ACGGCCACTGGGGGT... at -177 (score 90.9). Genes: thiT (CHY_0230): Substrate-specific component ThiT of thiamin ECF transporter.

Biological process: Thiamine biosynthesis
Effector: Thiamine pyrophosphate
Regulator family: RF00059
Regulog: TPP - Thermoanaerobacterales
